MNXR178596: 4,5-DOPA dioxygenase extradiol

Reaction: 4-(L-Alanin-3-yl)-2-hydroxy-cis,cis-muconate 6-semialdehyde = Fe(2+) + L-dopa + O2
Not balanced or not checked.

The same reaction in each source database:
- ModelSEED rxn28891 (4,5-DOPA dioxygenase extradiol; RXNBWI-24.c): O2 + L-Dopa + Fe+2 = 4-(L-Alanin-3-yl)-2-hydroxy-cis,cis-muconate 6-semialdehyde
